TNFSF11
Type: protein
Organism: Homo sapiens
Identifier: O14788
Protein name: Tumor necrosis factor ligand superfamily member 11

Curated causal relations that act on it:
1. RUNX2 (Runt-related transcription factor 2) increases the expression of TNFSF11 by transcriptional regulation (indirect).
  Evidence (PMID 11331591; Homo sapiens): In addition to osteocalcin, cbfa1 regulates expression of several other genes that are activated during osteoblast
2. denosumab (antibody) down-regulates the activity of TNFSF11 by binding.
  Evidence (PMID 18685421; Homo sapiens, bone cancer cell): Denosumab, a novel, fully human monoclonal antibody specific to RANKL, suppresses bone resorption markers in patients with a variety of metastatic tumors and is being investigated in multiple clinical trials for the prevention and treatment of bone metastases.